Organism: Homo sapiens

Receptors in cell-cell communication lists:
OMG (Oligodendrocyte-myelin glycoprotein): listed by Baccin 2019 (via LIANA), HPMR (via LIANA); most lists have ligand and receptor the other way round
RTN4 (Reticulon-4): listed by Baccin 2019 (via LIANA), OmniPath ligrecextra; most lists have ligand and receptor the other way round
[this ligand] (Leucine-rich repeat and immunoglobulin-like domain-containing nogo receptor-interacting protein 1): listed by ConnectomeDB2025; PMID 22514275

Ligand: LINGO1
Protein name: Leucine-rich repeat and immunoglobulin-like domain-containing nogo receptor-interacting protein 1